CALM3: innate immunity interactions
Curated in InnateDB. Organism: Homo sapiens.

- BMI1 interacts with CALM3 (physical association). coimmunoprecipitation, epithelial cell, prostate gland, PMID 24457600
- FKBP8 interacts with CALM3 (physical association). pull down, epithelial cell, neuroblastoma cell line, PMID 17942410
- TSC2 interacts with CALM3 (physical association). far western blotting, PMID 11811958